Target: AVEN
Organism: Homo sapiens
Identifier: Q9NQS1
Protein name: Cell death regulator Aven

Regulation collected from pathway and interaction resources:
ATM (Serine-protein kinase ATM) activates AVEN [HPRD, PhosphoSite, SIGNOR, SPIKE, iPTMnet; PMID 18571408]
Signalling regulators without a cited paper, each activates AVEN: AKT1 [Wang]
AR (Androgen receptor) regulates transcription of AVEN [HTRIdb; PMID 20610535]
hsa-miR-30a-5p targets the mRNA of AVEN [miRTarBase; PMID 23445407]
Phosphorylation at Ser135 by ATM [PhosphoSite, SIGNOR; PMID 18571408]
Phosphorylation at Ser308 by ATM [HPRD, PhosphoSite, SIGNOR; PMID 18571408]
Binding partners, no direction known: BCL2L1 [HPRD, Lit-BM-17; PMID 10949025]

Intercellular roles and location: intracellular